Organism: Homo sapiens

Regulation collected from pathway and interaction resources:
1. FOXP3 (Forkhead box protein P3) regulates transcription of [this gene product] [HTRIdb; PMID 20554955]
2. Transcription factors without a cited paper, each regulates transcription of [this gene product]: MYC [KEGG, ReMap, DoRothEA confidence D]
3. hsa-let-7d targets the mRNA of [this gene product] [miRecords; PMID 19939273]
4. hsa-let-7e-5p targets the mRNA of [this gene product] [miRecords; PMID 19939273]
5. hsa-miR-1-3p targets the mRNA of [this gene product] [miRecords; PMID 15685193]
6. Binding partners, no direction known: CCND1 [KEGG]; CDK1 [KEGG]; CDKN1A [KEGG]; ERBB2 [KEGG]; NFKB2 [KEGG]; NOTCH1 [KEGG]; RBPJL [KEGG]; SLC12A9 [KEGG]

Intercellular roles and location: intracellular, transmembrane, transmembrane predicted

Target: RABGAP1L
Identifier: Q5R372
Protein name: Rab GTPase-activating protein 1-like